Curated chemical-gene interactions, Comparative Toxicogenomics Database (part 15 of 41)
Organism: Mus musculus

- [Streptozocin co-treated with the compound] results in increased secretion of GPT protein (PMID 35961541)
- tuberostemonine inhibits the reaction [the compound results in increased activity of GPT protein] (PMID 37236577)
- [Vinyl Chloride co-treated with the compound co-treated with Dietary Carbohydrates] results in increased activity of GPT protein (PMID 37061008)
- 3,4,3',4'-tetrachlorobiphenyl inhibits the reaction [the compound results in increased expression of GPT2 mRNA] (PMID 19467301)
- bergenin inhibits the reaction [[Streptozocin co-treated with the compound] results in decreased expression of GPX1 protein] (PMID 37482253)
- [the compound co-treated with Dietary Sucrose] results in decreased expression of GPX1 mRNA (PMID 21462320)
- [the compound co-treated with Dietary Sucrose] results in increased expression of GPX1 mRNA (PMID 26042203)
- [the compound co-treated with Streptozocin] results in decreased expression of GPX1 mRNA (PMID 33359794)
- the compound promotes the reaction [[Gasoline co-treated with Vehicle Emissions] results in decreased expression of GPX1 mRNA] (PMID 31132127)
- ginsenoside Rh4 inhibits the reaction [[the compound co-treated with Streptozocin] results in decreased expression of GPX1 mRNA] (PMID 33359794)
- GPX4 gene mutant form promotes the reaction [[the compound co-treated with Dietary Sucrose] results in increased expression of GPX1 mRNA] (PMID 26042203)
- neohesperidin inhibits the reaction [the compound results in decreased expression of GPX1 mRNA] (PMID 32759940)
- Quercetin inhibits the reaction [[the compound co-treated with Dietary Sucrose] results in decreased expression of GPX1 mRNA] (PMID 21462320)
- [Streptozocin co-treated with the compound] results in decreased expression of GPX1 protein (PMID 37482253)
- [the compound co-treated with Dietary Sucrose] results in increased expression of GPX4 mRNA (PMID 26042203)
- [the compound co-treated with Dietary Sucrose] results in increased expression of GPX4 protein (PMID 26042203)
- [the compound co-treated with Streptozocin] results in decreased expression of GPX4 mRNA (PMID 33359794)
- ginsenoside Rh4 inhibits the reaction [[the compound co-treated with Streptozocin] results in decreased expression of GPX4 mRNA] (PMID 33359794)
- GPX4 gene mutant form promotes the reaction [[the compound co-treated with Dietary Sucrose] results in increased expression of NPPB protein] (PMID 26042203)
- GPX4 gene mutant form results in increased susceptibility to [the compound co-treated with Dietary Sucrose] (PMID 26042203)
- [GPX4 gene mutant form results in increased susceptibility to [the compound co-treated with Dietary Sucrose]] which results in increased expression of GSR mRNA (PMID 26042203)
- [GPX4 gene mutant form results in increased susceptibility to [the compound co-treated with Dietary Sucrose]] which results in increased expression of HMOX1 mRNA (PMID 26042203)
- [GPX4 gene mutant form results in increased susceptibility to [the compound co-treated with Dietary Sucrose]] which results in increased expression of IL6 mRNA (PMID 26042203)
- [GPX4 gene mutant form results in increased susceptibility to [the compound co-treated with Dietary Sucrose]] which results in increased expression of MYH7 mRNA (PMID 26042203)
- [GPX4 gene mutant form results in increased susceptibility to [the compound co-treated with Dietary Sucrose]] which results in increased expression of NOS2 mRNA (PMID 26042203)
- [GPX4 gene mutant form results in increased susceptibility to [the compound co-treated with Dietary Sucrose]] which results in increased expression of NQO1 mRNA (PMID 26042203)
- [GPX4 gene mutant form results in increased susceptibility to [the compound co-treated with Dietary Sucrose]] which results in increased expression of TXNRD2 mRNA (PMID 26042203)
- imeglimin inhibits the reaction [[NG-Nitroarginine Methyl Ester co-treated with the compound] results in decreased expression of GPX4 protein] (PMID 34375928)
- [NG-Nitroarginine Methyl Ester co-treated with the compound] results in decreased expression of GPX4 protein (PMID 34375928)
- [Streptozocin co-treated with the compound co-treated with Diethylhexyl Phthalate] results in increased expression of GRAMD2A mRNA (PMID 33484791)
- [the compound co-treated with Dietary Sucrose] results in decreased expression of GRB14 mRNA (PMID 28433925)
- Rimonabant inhibits the reaction [the compound results in increased expression of GRB14 mRNA] (PMID 19030233)
- [the compound co-treated with Dietary Sucrose] results in decreased expression of GRIPAP1 protein (PMID 39910959)
- [the compound co-treated with Streptozocin] results in increased expression of GSDMD mRNA (PMID 37473909)
- [the compound co-treated with Streptozocin] results in increased expression of GSDMD protein (PMID 37473909)
- loganin inhibits the reaction [[the compound co-treated with Streptozocin] results in increased expression of GSDMD mRNA] (PMID 37473909)
- loganin inhibits the reaction [[the compound co-treated with Streptozocin] results in increased expression of GSDMD protein] (PMID 37473909)
- torularhodin inhibits the reaction [the compound results in increased expression of GSDMD protein] (PMID 36234935)
- [the compound co-treated with Streptozocin] results in decreased phosphorylation of GSK3B protein (PMID 33812996)
- Diethylhexyl Phthalate promotes the reaction [[Streptozocin co-treated with the compound] results in decreased phosphorylation of GSK3B protein] (PMID 33484791)
- [Diethylnitrosamine co-treated with the compound] results in increased expression of GSK3B protein (PMID 30826251)
- lac dye inhibits the reaction [the compound results in decreased phosphorylation of GSK3B protein] (PMID 36828244)
- NUS1 protein inhibits the reaction [[the compound co-treated with Streptozocin] results in decreased phosphorylation of GSK3B protein] (PMID 33812996)
- Quercetin inhibits the reaction [the compound results in increased expression of GSK3B mRNA] (PMID 27260466)
- Resveratrol inhibits the reaction [the compound results in increased expression of GSK3B mRNA] (PMID 24812660, 27260466)
- [Streptozocin co-treated with the compound] results in decreased phosphorylation of GSK3B protein (PMID 33484791)
- Thioctic Acid inhibits the reaction [the compound results in increased expression of GSK3B mRNA] (PMID 27260466)
- Diethylhexyl Phthalate inhibits the reaction [[Streptozocin co-treated with the compound] results in decreased expression of GSPT2 mRNA] (PMID 33484791)
- [Streptozocin co-treated with the compound] results in decreased expression of GSPT2 mRNA (PMID 33484791)
- 2,4-Dichlorophenoxyacetic Acid inhibits the reaction [[Sucrose co-treated with the compound] results in increased expression of GSR mRNA] (PMID 37516258)
- [the compound co-treated with Choline deficiency] results in increased expression of GSR protein (PMID 29246445)
- SR 48692 affects the reaction [the compound results in decreased activity of GSR protein] (PMID 37952698)
- [Sucrose co-treated with the compound] results in increased expression of GSR mRNA (PMID 37516258)
- Thymol inhibits the reaction [the compound results in decreased activity of GSR protein] (PMID 26680107)
- [imidacloprid co-treated with the compound] results in decreased expression of GST mRNA (PMID 33487623)
- [propiconazole affects the susceptibility to the compound] which affects the expression of GSTA1 mRNA (PMID 39718591)
- Resveratrol inhibits the reaction [the compound affects the expression of GSTA1 mRNA] (PMID 17086191)
- [propiconazole affects the susceptibility to the compound] which affects the expression of GSTA13 mRNA (PMID 39718591)
- Resveratrol inhibits the reaction [the compound affects the expression of GSTA2 mRNA] (PMID 17086191)
- [the compound co-treated with sodium arsenite] results in decreased expression of GSTA4 mRNA (PMID 28283972)
- [the compound co-treated with Dietary Sucrose] results in increased expression of GSTK1 mRNA (PMID 28433925)
- [the compound co-treated with Dietary Sucrose] results in decreased expression of GSTM1 mRNA (PMID 28433925)
- [the compound co-treated with Dietary Sucrose] results in increased expression of GSTM1 protein (PMID 39910959)
- [the compound co-treated with Thioctic Acid] results in increased expression of GSTM1 mRNA (PMID 18367378)
- [the compound co-treated with Dietary Sucrose] results in decreased expression of GSTM2 mRNA (PMID 28433925)
- [the compound co-treated with perfluorooctane sulfonic acid] results in increased expression of GSTM2-PS1 mRNA (PMID 33483757)
- [the compound co-treated with Dietary Sucrose] results in decreased expression of GSTM3 mRNA (PMID 28433925)
- [the compound co-treated with perfluorooctane sulfonic acid] results in increased expression of GSTM3 mRNA (PMID 32979393, 33483757)
- [perfluorooctane sulfonic acid co-treated with the compound co-treated with Dietary Carbohydrates] results in increased expression of GSTM3 mRNA (PMID 32991729)
- [perfluorooctane sulfonic acid co-treated with the compound co-treated with Dietary Carbohydrates] results in increased expression of GSTM3 protein (PMID 32991729)
- [the compound co-treated with Dietary Sucrose] results in decreased expression of GSTM4 mRNA (PMID 28433925)
- [the compound co-treated with perfluorooctane sulfonic acid] results in increased expression of GSTM5 mRNA (PMID 32979393)
- [the compound co-treated with perfluorooctane sulfonic acid] results in increased expression of GSTM5 protein (PMID 32979393)
- [the compound co-treated with Dietary Sucrose] results in decreased expression of GSTM6 mRNA (PMID 28433925)
- [the compound co-treated with Dietary Sucrose] results in decreased expression of GSTM7 mRNA (PMID 28433925)
- [the compound co-treated with Dietary Sucrose co-treated with 9,10-Dimethyl-1,2-benzanthracene] results in increased expression of GSTP1 protein (PMID 39910959)
- [the compound co-treated with Dietary Sucrose] results in decreased expression of GSTP1 mRNA (PMID 28433925)
- [the compound co-treated with Dietary Sucrose] results in increased expression of GSTP1 protein (PMID 39910959)
- torularhodin inhibits the reaction [the compound results in increased expression of GSTP1 protein] (PMID 36234935)
- [the compound co-treated with Dietary Sucrose] results in decreased expression of GSTP2 mRNA (PMID 28433925)
- 3,4,3',4'-tetrachlorobiphenyl inhibits the reaction [the compound results in increased expression of GSTT2 mRNA] (PMID 19467301)
- [the compound co-treated with perfluorooctane sulfonic acid] results in increased expression of GSTT3 mRNA (PMID 33483757)
- 3,4,3',4'-tetrachlorobiphenyl inhibits the reaction [the compound results in increased expression of GTF2H1 mRNA] (PMID 19467301)
- 3,4,3',4'-tetrachlorobiphenyl inhibits the reaction [the compound results in increased expression of GUK1 mRNA] (PMID 19467301)
- torularhodin inhibits the reaction [the compound results in decreased expression of GULO protein] (PMID 36234935)
- [the compound co-treated with Choline deficiency] results in increased expression of H2-AB1 mRNA (PMID 29246445)
- PANX1 gene mutant form inhibits the reaction [[the compound co-treated with Choline deficiency] results in increased expression of H2-AB1 mRNA] (PMID 29246445)
- [the compound co-treated with Cholesterol, Dietary co-treated with Dietary Sucrose co-treated with Fructose co-treated with Ethanol] results in increased expression of H2AX mRNA (PMID 37271273)
- [the compound co-treated with Cholesterol, Dietary co-treated with Dietary Sucrose co-treated with Fructose] results in increased expression of H2AX mRNA (PMID 37271273)
- [Diethylhexyl Phthalate co-treated with the compound] results in increased phosphorylation of H2AX protein (PMID 30939196)
- Melatonin inhibits the reaction [[Particulate Matter co-treated with the compound] results in increased phosphorylation of H2AX protein] (PMID 37994397)
- [Particulate Matter co-treated with the compound] results in increased phosphorylation of H2AX protein (PMID 37994397)
- [Streptozocin co-treated with the compound co-treated with Diethylhexyl Phthalate] results in decreased expression of H2BC14 mRNA (PMID 33484791)
- [Streptozocin co-treated with the compound co-treated with Diethylhexyl Phthalate] results in decreased expression of H2BC3 mRNA (PMID 33484791)
- [the compound co-treated with Choline deficiency] results in increased expression of H2-EB1 mRNA (PMID 29246445)
- PANX1 gene mutant form inhibits the reaction [[the compound co-treated with Choline deficiency] results in increased expression of H2-EB1 mRNA] (PMID 29246445)
- Diethylhexyl Phthalate inhibits the reaction [[Streptozocin co-treated with the compound] results in increased expression of H3C2 mRNA] (PMID 33484791)
- [Streptozocin co-treated with the compound] results in increased expression of H3C2 mRNA (PMID 33484791)
- [the compound co-treated with Dietary Sucrose] results in increased expression of HADH mRNA (PMID 28433925)
- [the compound co-treated with Dietary Sucrose] results in increased expression of HADH protein (PMID 39910959)
- 3,4,3',4'-tetrachlorobiphenyl inhibits the reaction [the compound results in increased expression of HADHA mRNA] (PMID 19467301)
- [the compound co-treated with Dietary Sucrose] results in decreased expression of HADHA protein (PMID 39910959)
- 3,4,3',4'-tetrachlorobiphenyl inhibits the reaction [the compound results in increased expression of HADHB mRNA] (PMID 19467301)
- 3,4,3',4'-tetrachlorobiphenyl inhibits the reaction [the compound results in increased expression of HAGH mRNA] (PMID 19467301)
- [the compound co-treated with Dietary Sucrose] results in increased expression of HAO2 mRNA (PMID 28433925)
- [the compound co-treated with Quercetin] affects the expression of HAO2 mRNA (PMID 25047408)
- [Streptozocin co-treated with the compound co-treated with Diethylhexyl Phthalate] results in increased expression of HAPLN1 mRNA (PMID 33484791)
- MRI-1867 inhibits the reaction [the compound results in increased expression of HAVCR1 protein] (PMID 31454063)
- Resveratrol inhibits the reaction [the compound affects the expression of HBA-A1 mRNA] (PMID 17086191)
- [the compound co-treated with perfluorooctane sulfonic acid] results in increased expression of HBA-A2 mRNA (PMID 33483757)
- 3,4,3',4'-tetrachlorobiphenyl inhibits the reaction [the compound results in increased expression of HC mRNA] (PMID 19467301)
- AM 251 inhibits the reaction [the compound results in increased expression of HCRT protein modified form] (PMID 27071101)
- the compound results in increased expression of and results in increased secretion of HCRT protein modified form (PMID 27071101)
- HDAC3 protein affects the reaction [[Streptozocin co-treated with the compound] results in decreased expression of MIR10A mRNA] (PMID 27292126)
- [Streptozocin co-treated with the compound] results in increased expression of HDAC3 protein (PMID 27292126)
- [sodium arsenite co-treated with the compound] results in increased expression of HDAC6 mRNA (PMID 30097599)
- [the compound co-treated with Dietary Sucrose] results in decreased expression of HDGFL2 protein (PMID 39910959)
- 3,4,3',4'-tetrachlorobiphenyl inhibits the reaction [the compound results in increased expression of HERPUD1 mRNA] (PMID 19467301)
- [Diethylhexyl Phthalate co-treated with Streptozocin co-treated with the compound] results in decreased expression of HESX1 mRNA (PMID 33484791)
- Diethylhexyl Phthalate inhibits the reaction [[Streptozocin co-treated with the compound] results in increased expression of HESX1 mRNA] (PMID 33484791)
- [Streptozocin co-treated with the compound] results in increased expression of HESX1 mRNA (PMID 33484791)
- [the compound co-treated with Dietary Sucrose] results in decreased expression of HIBADH protein (PMID 39910959)
- [oxybenzone co-treated with the compound analog co-treated with the compound] results in decreased expression of HIF1A mRNA (PMID 38387520)
- Rimonabant inhibits the reaction [the compound results in increased expression of HIF1A mRNA] (PMID 19030233)
- Rimonabant inhibits the reaction [the compound results in increased expression of HIPK3 mRNA] (PMID 19030233)
- [the compound co-treated with Dietary Sucrose] results in increased expression of HIST1H2AF protein (PMID 39910959)
- celastrol inhibits the reaction [the compound results in decreased expression of HK2 mRNA] (PMID 35679966)
- 3,4,3',4'-tetrachlorobiphenyl inhibits the reaction [the compound results in increased expression of HLF mRNA] (PMID 19467301)
- [Methionine deficiency co-treated with Choline deficiency co-treated with the compound] promotes the reaction [cyanoginosin LR results in increased expression of HMGB1 protein] (PMID 34416350)
- NLRP3 gene mutant form inhibits the reaction [the compound results in increased expression of HMGB1 protein] (PMID 26293846)
- NLRP3 protein affects the reaction [[Methionine deficiency co-treated with Choline deficiency co-treated with the compound] promotes the reaction [cyanoginosin LR results in increased expression of HMGB1 protein]] (PMID 34416350)
- [the compound co-treated with Dietary Sucrose] results in decreased expression of HMGB2 protein (PMID 39910959)
- Anticholesteremic Agents inhibits the reaction [[the compound co-treated with Dietary Sucrose] results in decreased expression of HMGCR mRNA] (PMID 28275691)
- [butylbenzyl phthalate co-treated with the compound] results in increased expression of HMGCR mRNA (PMID 32905190)
- [the compound co-treated with Dietary Sucrose] results in decreased expression of HMGCR mRNA (PMID 28275691, 28433925, 30722647)
- [the compound co-treated with ganoderic acid A] affects the expression of HMGCR mRNA (PMID 29852127)
- [the compound co-treated with IFNA2 protein alternative form] affects the expression of HMGCR mRNA (PMID 31299271)
- [the compound co-treated with Lovastatin] affects the expression of HMGCR mRNA (PMID 29852127)
- the compound results in increased activity of and results in decreased phosphorylation of HMGCR protein (PMID 26400185)
- [Dietary Sucrose co-treated with the compound co-treated with bisphenol A co-treated with Diethylhexyl Phthalate co-treated with Tetrachlorodibenzodioxin co-treated with 2,4,5,2',4',5'-hexachlorobiphenyl] results in decreased expression of HMGCR mRNA (PMID 30722647)
- Folic Acid inhibits the reaction [the compound results in increased activity of and results in decreased phosphorylation of HMGCR protein] (PMID 26400185)
- [Sodium Cholate co-treated with the compound] results in decreased expression of HMGCR mRNA (PMID 23665937)
- [Tetrachlorodibenzodioxin co-treated with bisphenol A co-treated with 2,4,5,2',4',5'-hexachlorobiphenyl co-treated with Diethylhexyl Phthalate] inhibits the reaction [the compound results in decreased expression of HMGCR mRNA] (PMID 23756648)
- [the compound co-treated with Choline deficiency] results in decreased expression of HMGCS1 mRNA (PMID 29246445)
- [the compound co-treated with Dietary Sucrose] results in decreased expression of HMGCS1 mRNA (PMID 28433925)
- [the compound co-treated with ganoderic acid A] affects the expression of HMGCS1 mRNA (PMID 29852127)
- [the compound co-treated with Lovastatin] affects the expression of HMGCS1 mRNA (PMID 29852127)
- PANX1 gene mutant form promotes the reaction [[the compound co-treated with Choline deficiency] results in decreased expression of HMGCS1 mRNA] (PMID 29246445)
- propamocarb promotes the reaction [the compound results in increased expression of HMGCS1 mRNA] (PMID 34426332)
- [the compound co-treated with 2-chloro-N-(4-chlorobiphenyl-2-yl)nicotinamide co-treated with Captan co-treated with Chlorpyrifos co-treated with thiacloprid co-treated with Thiophanate co-treated with Ziram] results in increased expression of HMGCS2 mRNA (PMID 32745781)
- nuciferine inhibits the reaction [the compound results in decreased expression of HMGCS2 mRNA] (PMID 35755273)
- [the compound co-treated with Streptozocin] results in decreased expression of HMOX1 mRNA (PMID 33359794)
- the compound promotes the reaction [arsenite results in increased expression of HMOX1 mRNA] (PMID 18296743)
- Escin inhibits the reaction [the compound results in decreased expression of HMOX1 protein] (PMID 36905866)
- Exenatide inhibits the reaction [the compound results in increased expression of HMOX1 mRNA] (PMID 30253173)
- [gastrodin co-treated with the compound] results in increased expression of HMOX1 protein (PMID 26634892)
- ginsenoside Rg3 inhibits the reaction [[Streptozocin co-treated with the compound] results in decreased expression of HMOX1 protein] (PMID 39579577)
- ginsenoside Rh4 inhibits the reaction [[the compound co-treated with Streptozocin] results in decreased expression of HMOX1 mRNA] (PMID 33359794)
- manganese(III)-tetrakis(4-benzoic acid)porphyrin promotes the reaction [the compound results in increased expression of HMOX1 mRNA] (PMID 26397111)
- Melatonin inhibits the reaction [[Particulate Matter co-treated with the compound] results in decreased expression of HMOX1 protein] (PMID 37994397)
- NFE2L2 protein affects the reaction [Escin inhibits the reaction [the compound results in decreased expression of HMOX1 protein]] (PMID 36905866)
- nuciferine inhibits the reaction [the compound results in decreased expression of HMOX1 protein] (PMID 38006352)
- [Particulate Matter co-treated with the compound] results in decreased expression of HMOX1 protein (PMID 37994397)
- Quercetin affects the reaction [the compound affects the expression of HMOX1 protein] (PMID 24017971)
- Resveratrol inhibits the reaction [the compound results in decreased expression of HMOX1 mRNA] (PMID 24812660)
- Resveratrol inhibits the reaction [the compound results in increased expression of HMOX1 mRNA] (PMID 27260466)
- scutellarin inhibits the reaction [[Streptozocin co-treated with the compound] results in decreased expression of HMOX1 mRNA] (PMID 34610774)
- [[sodium arsenite results in increased abundance of Arsenic] which co-treated with the compound] results in decreased expression of HMOX1 mRNA (PMID 31238026)
- [Streptozocin co-treated with the compound] results in decreased expression of HMOX1 mRNA (PMID 34610774)
- [Streptozocin co-treated with the compound] results in decreased expression of HMOX1 protein (PMID 39579577)
- Thioctic Acid inhibits the reaction [the compound results in increased expression of HMOX1 mRNA] (PMID 27260466)
- the compound promotes the reaction [bisphenol A results in decreased expression of HNF1B mRNA] (PMID 32623698)
- the compound promotes the reaction [bisphenol A results in decreased expression of HNF1B protein] (PMID 32623698)
- [the compound co-treated with Carbon Tetrachloride co-treated with alisol B] results in decreased expression of HNF4A mRNA (PMID 35745142)
- [the compound co-treated with obeticholic acid] results in decreased expression of HNF4A mRNA (PMID 35267068)
- [the compound co-treated with obeticholic acid] results in decreased expression of HNF4A protein (PMID 35267068)
- [the compound co-treated with PX-102] results in decreased expression of HNF4A mRNA (PMID 35267068)
- [the compound co-treated with PX-102] results in decreased expression of HNF4A protein (PMID 35267068)
- [the compound co-treated with Dietary Sucrose] results in increased expression of HNRNPA0 protein (PMID 39910959)
- [the compound co-treated with Dietary Sucrose] results in increased expression of HNRNPA1 protein (PMID 39910959)
- [the compound co-treated with Dietary Sucrose] results in increased expression of HNRNPA3 protein (PMID 39910959)
- [the compound co-treated with Dietary Sucrose co-treated with 9,10-Dimethyl-1,2-benzanthracene] results in increased expression of HNRNPC protein (PMID 39910959)
- [the compound co-treated with Dietary Sucrose co-treated with 9,10-Dimethyl-1,2-benzanthracene] results in increased expression of HNRNPD protein (PMID 39910959)
- [the compound co-treated with Dietary Sucrose co-treated with 9,10-Dimethyl-1,2-benzanthracene] results in increased expression of HNRNPF protein (PMID 39910959)
- [the compound co-treated with Dietary Sucrose] results in increased expression of HNRNPF protein (PMID 39910959)
- 3,4,3',4'-tetrachlorobiphenyl inhibits the reaction [the compound results in increased expression of HNRNPK mRNA] (PMID 19467301)
- [the compound co-treated with Dietary Sucrose] results in increased expression of HNRNPR protein (PMID 39910959)
- [the compound co-treated with Dietary Sucrose] results in increased expression of HNRNPU protein (PMID 39910959)
- 3,4,3',4'-tetrachlorobiphenyl inhibits the reaction [the compound results in increased expression of HOMER2 mRNA] (PMID 19467301)
- [Cadmium co-treated with the compound] results in decreased expression of HORMAD1 mRNA (PMID 36084736)
- Diethylhexyl Phthalate inhibits the reaction [[Streptozocin co-treated with the compound] results in increased expression of HP mRNA] (PMID 33484791)
- [Streptozocin co-treated with the compound] results in increased expression of HP mRNA (PMID 33484791)
- 3,4,3',4'-tetrachlorobiphenyl inhibits the reaction [the compound results in increased expression of HPN mRNA] (PMID 19467301)
- [the compound co-treated with Dietary Sucrose] results in decreased expression of HPRT1 protein (PMID 39910959)
- [the compound co-treated with Dietary Sucrose] results in decreased expression of HPX protein (PMID 39910959)
- 3,4,3',4'-tetrachlorobiphenyl inhibits the reaction [the compound results in increased expression of HS6ST1 mRNA] (PMID 19467301)
- 3,4,3',4'-tetrachlorobiphenyl inhibits the reaction [the compound results in increased expression of HSD11B1 mRNA] (PMID 19467301)
- [the compound co-treated with Dietary Sucrose] results in decreased expression of HSD11B1 mRNA (PMID 32784060)
- [Tetrachlorodibenzodioxin co-treated with 2,4,5,2',4',5'-hexachlorobiphenyl co-treated with Diethylhexyl Phthalate co-treated with bisphenol A co-treated with the compound co-treated with Dietary Sucrose] results in decreased expression of HSD11B1 mRNA (PMID 32784060)
- [the compound co-treated with Dietary Sucrose] results in increased expression of HSD17B10 protein (PMID 39910959)
- 3,4,3',4'-tetrachlorobiphenyl inhibits the reaction [the compound results in increased expression of HSD17B11 mRNA] (PMID 19467301)
- [the compound co-treated with Dietary Sucrose] results in increased expression of HSD17B4 mRNA (PMID 28433925)
- [the compound co-treated with Dietary Sucrose] results in decreased expression of HSD17B7 mRNA (PMID 28433925)
- Resveratrol inhibits the reaction [the compound affects the expression of HSD3B4 mRNA] (PMID 17086191)
- [the compound co-treated with perfluoro-n-nonanoic acid] results in decreased expression of HSD3B5 mRNA (PMID 33483757)
- Resveratrol inhibits the reaction [the compound affects the expression of HSD3B5 mRNA] (PMID 17086191)
- [Streptozocin co-treated with the compound] results in decreased expression of HSD3B5 mRNA (PMID 29127188)
- [Streptozocin co-treated with the compound] results in decreased expression of HSD3B6 mRNA (PMID 29127188)
- [bisphenol A co-treated with Tetrachlorodibenzodioxin co-treated with 2,4,5,2',4',5'-hexachlorobiphenyl co-treated with Diethylhexyl Phthalate] affects the reaction [[the compound co-treated with Sucrose] affects the expression of HSL mRNA] (PMID 25909471)
- [the compound co-treated with Sucrose] affects the expression of HSL mRNA (PMID 25909471)
- [the compound co-treated with Choline deficiency] results in increased expression of HSP25-PS1 mRNA (PMID 29246445)
- PANX1 gene mutant form inhibits the reaction [[the compound co-treated with Choline deficiency] results in increased expression of HSP25-PS1 mRNA] (PMID 29246445)
- [the compound co-treated with Dietary Sucrose co-treated with 9,10-Dimethyl-1,2-benzanthracene] results in decreased expression of HSP90AA1 protein (PMID 39910959)
- Rimonabant inhibits the reaction [the compound results in increased expression of HSP90AA1 mRNA] (PMID 19030233)
- [sodium arsenite co-treated with the compound] results in increased expression of HSP90AA1 mRNA (PMID 30097599)
- [Streptozocin co-treated with the compound] results in increased expression of HSP90B1 mRNA (PMID 26522834)
- [the compound co-treated with Dietary Sucrose] results in increased expression of HSPA4 protein (PMID 39910959)
- [caffeic acid phenethyl ester co-treated with the compound] results in decreased expression of HSPA5 mRNA (PMID 28223344)
- [the compound co-treated with Streptozocin] results in increased expression of HSPA5 mRNA (PMID 33812996)
- [the compound co-treated with Streptozocin] results in increased expression of HSPA5 protein (PMID 33812996)
- ginsenoside Rg3 inhibits the reaction [[Streptozocin co-treated with the compound] results in increased expression of HSPA5 protein] (PMID 39579577)
- GW 4064 inhibits the reaction [[caffeic acid phenethyl ester co-treated with the compound] results in decreased expression of HSPA5 mRNA] (PMID 28223344)
- [N-palmitoylsphingosine co-treated with the compound] results in increased expression of HSPA5 mRNA (PMID 28223344)
- NR1H4 protein affects the reaction [[caffeic acid phenethyl ester co-treated with the compound] results in decreased expression of HSPA5 mRNA] (PMID 28223344)
- NUS1 protein inhibits the reaction [[the compound co-treated with Streptozocin] results in increased expression of HSPA5 mRNA] (PMID 33812996)
- NUS1 protein inhibits the reaction [[the compound co-treated with Streptozocin] results in increased expression of HSPA5 protein] (PMID 33812996)

Compound: Dietary Fats (MeSH D004041)
